Paraquat (part 9 of 11)
Mus musculus, Comparative Toxicogenomics Database, MeSH D010269

- [[Dithionite results in increased reduction of Paraquat] which results in increased cellular response to paraquat] which results in increased uptake of Paraquat, in Astrocytes, Cell Line, Tumor (PMID 35511227)
- DNM1L protein affects the reaction [pseudoisocyanine inhibits the reaction [[[Dithionite results in increased reduction of Paraquat] which results in increased cellular response to paraquat] which results in increased uptake of Paraquat]], in Astrocytes, Cell Line, Tumor (PMID 35511227)
- pseudoisocyanine inhibits the reaction [[[Dithionite results in increased reduction of Paraquat] which results in increased cellular response to paraquat] which results in increased uptake of Paraquat], in Astrocytes, Cell Line, Tumor (PMID 35511227)
- [HFE protein alternative form affects the susceptibility to Paraquat] which affects cellular senescence, in Astrocytes, Cells, Cultured (PMID 32540480)
- Paraquat results in increased cellular senescence, in Embryo, Mammalian, Fibroblasts, Cells, Cultured (PMID 22982048)
- [Paraquat affects ceramide metabolic process] which results in increased abundance of Ceramides, in Mesencephalon (PMID 36108500)
- NFE2L2 protein affects the reaction [Paraquat results in increased chaperone-mediated autophagy], in Hepatocytes, Cells, Cultured (PMID 29950142)
- Paraquat results in increased chaperone-mediated autophagy, in Hepatocytes, Cells, Cultured (PMID 29950142)
- Paraquat results in increased collagen biosynthetic process, in Lung (PMID 27375216)
- thymoquinone inhibits the reaction [Paraquat results in increased collagen biosynthetic process], in Lung (PMID 27375216)
- MIR140 mRNA inhibits the reaction [Paraquat results in increased collagen fibril organization], in Lung (PMID 32462952)
- MKLN1 mRNA alternative form affects the reaction [Paraquat results in increased collagen fibril organization], in Lung (PMID 38460002)
- Paraquat results in increased collagen fibril organization, in Lung (PMID 30744607, 32462952, 33737140)
- [Paraquat results in increased collagen fibril organization] which results in increased abundance of Hydroxyproline, in Lung (PMID 30744607)
- sodium boranocarbonate inhibits the reaction [Paraquat results in increased collagen fibril organization], in Lung (PMID 33737140)
- tetramethylpyrazine inhibits the reaction [Paraquat results in increased collagen fibril organization], in Lung (PMID 30744607)
- tetramethylpyrazine inhibits the reaction [[Paraquat results in increased collagen fibril organization] which results in increased abundance of Hydroxyproline], in Lung (PMID 30744607)
- tricarbonylchloro(glycinato)ruthenium(II) inhibits the reaction [Paraquat results in increased collagen fibril organization], in Lung (PMID 33737140)
- Paraquat affects creatinine metabolic process, in Serum (PMID 30562684)
- [Paraquat affects creatinine metabolic process] which results in increased abundance of Creatinine, in Serum (PMID 30562684)
- Paraquat results in decreased creatinine metabolic process, in Serum (PMID 33838153)
- [Paraquat results in decreased creatinine metabolic process] which results in increased abundance of Creatinine, in Serum (PMID 33838153)
- resolvin D1 analog inhibits the reaction [[Paraquat affects creatinine metabolic process] which results in increased abundance of Creatinine], in Serum (PMID 30562684)
- rhyncophylline inhibits the reaction [Paraquat results in decreased creatinine metabolic process], in Serum (PMID 33838153)
- rhyncophylline inhibits the reaction [[Paraquat results in decreased creatinine metabolic process] which results in increased abundance of Creatinine], in Serum (PMID 33838153)
- Paraquat results in decreased cytochrome-c oxidase activity, in Brain, Mitochondria (PMID 28090784)
- [Resveratrol co-treated with Tetracyclines] inhibits the reaction [Paraquat results in decreased cytochrome-c oxidase activity], in Brain, Mitochondria (PMID 28090784)
- Resveratrol inhibits the reaction [Paraquat results in decreased cytochrome-c oxidase activity], in Brain, Mitochondria (PMID 28090784)
- Dexamethasone inhibits the reaction [[Paraquat results in increased detection of oxidative stress] which results in increased abundance of Malondialdehyde], in Lung (PMID 34455893)
- [GYY 4137 results in increased abundance of Hydrogen Sulfide] inhibits the reaction [Paraquat results in increased detection of oxidative stress], in Aorta (PMID 26422756)
- Paraquat results in increased detection of oxidative stress, in Aorta (PMID 26422756)
- Paraquat results in increased detection of oxidative stress, in Lung (PMID 34455893)
- Paraquat results in increased detection of oxidative stress, in Intestines (PMID 34811946)
- Paraquat results in increased detection of oxidative stress, in Jejunum (PMID 34811946)
- [Paraquat results in increased detection of oxidative stress] which results in increased abundance of Malondialdehyde, in Lung (PMID 34455893)
- [Paraquat results in increased detection of oxidative stress] which results in increased abundance of Malondialdehyde, in Jejunum (PMID 34811946)
- SIRT3 protein affects the reaction [[GYY 4137 results in increased abundance of Hydrogen Sulfide] inhibits the reaction [Paraquat results in increased detection of oxidative stress]], in Aorta (PMID 26422756)
- ST2825 inhibits the reaction [[Paraquat results in increased detection of oxidative stress] which results in increased abundance of Malondialdehyde], in Jejunum (PMID 34811946)
- Levodopa inhibits the reaction [[Maneb co-treated with Paraquat] results in decreased dopamine biosynthetic process], in Corpus Striatum (PMID 23562983)
- [Maneb co-treated with Paraquat] results in decreased dopamine biosynthetic process, in Corpus Striatum (PMID 23562983)
- Minocycline inhibits the reaction [[Maneb co-treated with Paraquat] results in decreased dopamine biosynthetic process], in Corpus Striatum (PMID 23562983)
- tetrakis(N-methyl-4-pyridiniumyl)porphine manganese(III) complex inhibits the reaction [[Maneb co-treated with Paraquat] results in decreased dopamine biosynthetic process], in Corpus Striatum (PMID 23562983)
- Acetylcysteine inhibits the reaction [Paraquat inhibits the reaction [Progesterone inhibits the reaction [FKBP4 protein affects embryo implantation]]] (PMID 20713718)
- alpha-Tocopherol inhibits the reaction [Paraquat inhibits the reaction [Progesterone inhibits the reaction [FKBP4 protein affects embryo implantation]]] (PMID 20713718)
- Paraquat inhibits the reaction [Progesterone inhibits the reaction [FKBP4 protein affects embryo implantation]] (PMID 20713718)
- Paraquat results in increased epithelial to mesenchymal transition, in Lung (PMID 34364922, 38444083)
- [Paraquat results in increased epithelial to mesenchymal transition] which results in decreased expression of CDH1 protein, in Lung (PMID 34364922, 38444083)
- [Paraquat results in increased epithelial to mesenchymal transition] which results in decreased expression of MIR17 mRNA, in Lung (PMID 34364922)
- [Paraquat results in increased epithelial to mesenchymal transition] which results in increased expression of ACTA2 protein, in Lung (PMID 34364922, 38444083)
- [Paraquat results in increased epithelial to mesenchymal transition] which results in increased expression of MMP2 protein, in Lung (PMID 34364922)
- Minocycline inhibits the reaction [Paraquat affects exploration behavior] (PMID 38189626)
- Paraquat affects exploration behavior (PMID 38189626)
- Paraquat affects feeding behavior (PMID 34811946)
- ST2825 affects the reaction [Paraquat affects feeding behavior] (PMID 34811946)
- ADIPOQ protein inhibits the reaction [Paraquat results in increased fibroblast activation], in Lung (PMID 25945502)
- Paraquat results in increased fibroblast activation, in Lung (PMID 25945502)
- acetovanillone inhibits the reaction [[Paraquat co-treated with Maneb] results in decreased glutathione biosynthetic process], in Mesencephalon (PMID 30797899)
- Paraquat affects glutathione biosynthetic process, in Pulmonary Alveoli, Epithelial Cells (PMID 26935021)
- [Paraquat co-treated with Maneb] results in decreased glutathione biosynthetic process, in Mesencephalon (PMID 30797899)
- Paraquat results in decreased glutathione biosynthetic process, in Lung (PMID 26708779, 26758514)
- Paraquat results in decreased glutathione biosynthetic process, in Plasma (PMID 27014807)
- Paraquat results in increased glutathione biosynthetic process, in Substantia Nigra, Cell Line (PMID 25545062)
- plant extract, Puerariae Radix inhibits the reaction [Paraquat results in decreased glutathione biosynthetic process], in Lung (PMID 26758514)
- Resveratrol inhibits the reaction [Paraquat results in decreased glutathione biosynthetic process], in Lung (PMID 26708779)
- SIRT1 protein affects the reaction [Paraquat affects glutathione biosynthetic process], in Pulmonary Alveoli, Epithelial Cells (PMID 26935021)
- Dexamethasone affects the reaction [Paraquat affects glutathione metabolic process], in Lung (PMID 21801858)
- Oleanolic Acid affects the reaction [Paraquat affects glutathione metabolic process], in Lung (PMID 21801858)
- Paraquat affects glutathione metabolic process, in Lung (PMID 21801858, 25579023, 28090784)
- Paraquat affects glutathione metabolic process, in Kidney (PMID 30562684)
- Paraquat affects glutathione metabolic process, in Liver (PMID 28090784)
- Paraquat affects glutathione metabolic process, in Brain (PMID 28090784)
- [Paraquat affects glutathione metabolic process] which results in decreased abundance of Glutathione, in Lung (PMID 25579023, 28090784, 30744607)
- [Paraquat affects glutathione metabolic process] which results in decreased abundance of Glutathione, in Kidney (PMID 30562684)
- [Paraquat affects glutathione metabolic process] which results in decreased abundance of Glutathione, in Brain (PMID 28090784)
- [Paraquat affects glutathione metabolic process] which results in decreased abundance of Glutathione, in Liver (PMID 28090784)
- Paraquat results in increased glutathione metabolic process, in Sciatic Nerve (PMID 27788593)
- Paraquat results in increased glutathione metabolic process, in Kidney (PMID 33838153)
- [Paraquat results in increased glutathione metabolic process] which results in decreased abundance of Glutathione, in Kidney (PMID 33838153)
- [Paraquat results in increased glutathione metabolic process] which results in increased oxidation of Glutathione, in Sciatic Nerve (PMID 27788593)
- resolvin D1 analog inhibits the reaction [[Paraquat affects glutathione metabolic process] which results in decreased abundance of Glutathione], in Kidney (PMID 30562684)
- [Resveratrol co-treated with Tetracyclines] inhibits the reaction [[Paraquat affects glutathione metabolic process] which results in decreased abundance of Glutathione], in Brain (PMID 28090784)
- [Resveratrol co-treated with Tetracyclines] inhibits the reaction [[Paraquat affects glutathione metabolic process] which results in decreased abundance of Glutathione], in Liver (PMID 28090784)
- [Resveratrol co-treated with Tetracyclines] inhibits the reaction [[Paraquat affects glutathione metabolic process] which results in decreased abundance of Glutathione], in Lung (PMID 28090784)
- Resveratrol inhibits the reaction [[Paraquat affects glutathione metabolic process] which results in decreased abundance of Glutathione], in Liver (PMID 28090784)
- Resveratrol inhibits the reaction [[Paraquat affects glutathione metabolic process] which results in decreased abundance of Glutathione], in Lung (PMID 28090784)
- rhyncophylline inhibits the reaction [Paraquat results in increased glutathione metabolic process], in Kidney (PMID 33838153)
- rhyncophylline inhibits the reaction [[Paraquat results in increased glutathione metabolic process] which results in decreased abundance of Glutathione], in Kidney (PMID 33838153)
- Tetracyclines inhibits the reaction [[Paraquat affects glutathione metabolic process] which results in decreased abundance of Glutathione], in Liver (PMID 28090784)
- Tetracyclines inhibits the reaction [[Paraquat affects glutathione metabolic process] which results in decreased abundance of Glutathione], in Lung (PMID 28090784)
- tetramethylpyrazine inhibits the reaction [[Paraquat affects glutathione metabolic process] which results in decreased abundance of Glutathione], in Lung (PMID 30744607)
- Dexamethasone inhibits the reaction [Paraquat results in decreased glutathione peroxidase activity], in Lung (PMID 21801858)
- Oleanolic Acid inhibits the reaction [Paraquat results in decreased glutathione peroxidase activity], in Lung (PMID 21801858)
- Paraquat results in decreased glutathione peroxidase activity, in Lung (PMID 21801858, 28090784)
- Paraquat results in decreased glutathione peroxidase activity, in Kidney (PMID 30562684)
- Paraquat results in decreased glutathione peroxidase activity, in Brain (PMID 28090784)
- Paraquat results in decreased glutathione peroxidase activity, in Liver (PMID 28090784)
- Paraquat results in decreased glutathione peroxidase activity, in Jejunum (PMID 34811946)
- Paraquat results in increased glutathione peroxidase activity, in Blood (PMID 28077425)
- resolvin D1 analog inhibits the reaction [Paraquat results in decreased glutathione peroxidase activity], in Kidney (PMID 30562684)
- [Resveratrol co-treated with Tetracyclines] inhibits the reaction [Paraquat results in decreased glutathione peroxidase activity], in Brain (PMID 28090784)
- [Resveratrol co-treated with Tetracyclines] inhibits the reaction [Paraquat results in decreased glutathione peroxidase activity], in Liver (PMID 28090784)
- [Resveratrol co-treated with Tetracyclines] inhibits the reaction [Paraquat results in decreased glutathione peroxidase activity], in Lung (PMID 28090784)
- Resveratrol inhibits the reaction [Paraquat results in decreased glutathione peroxidase activity], in Liver (PMID 28090784)
- Resveratrol inhibits the reaction [Paraquat results in decreased glutathione peroxidase activity], in Lung (PMID 28090784)
- ST2825 inhibits the reaction [Paraquat results in decreased glutathione peroxidase activity], in Jejunum (PMID 34811946)
- Tetracyclines inhibits the reaction [Paraquat results in decreased glutathione peroxidase activity], in Liver (PMID 28090784)
- Tetracyclines inhibits the reaction [Paraquat results in decreased glutathione peroxidase activity], in Lung (PMID 28090784)
- Paraquat results in decreased glutathione transferase activity, in Lung (PMID 28480221)
- T0901317 inhibits the reaction [Paraquat results in decreased glutathione transferase activity], in Lung (PMID 28480221)
- [Paraquat results in increased glycerophospholipid biosynthetic process] which results in increased abundance of Glycerophospholipids, in Mesencephalon (PMID 36108500)
- [Paraquat results in increased glycolipid biosynthetic process] which results in increased abundance of Glycolipids, in Mesencephalon (PMID 36108500)
- HK1 protein affects the reaction [Paraquat results in increased glycolytic process], in RAW 264.7 Cells (PMID 38763349)
- Paraquat results in increased glycolytic process, in RAW 264.7 Cells (PMID 38763349)
- U 0126 inhibits the reaction [Paraquat results in increased glycolytic process], in RAW 264.7 Cells (PMID 38763349)
- AKT2 protein affects the reaction [Paraquat affects heart contraction], in Myocytes, Cardiac (PMID 28115273)
- Luteolin inhibits the reaction [Paraquat affects heart contraction], in Myocytes, Cardiac (PMID 28115273)
- Paraquat affects heart contraction, in Myocytes, Cardiac (PMID 28115273)
- sulforaphane inhibits the reaction [AKT2 protein affects the reaction [Paraquat affects heart contraction]], in Myocytes, Cardiac (PMID 28115273)
- Paraquat affects histone H3 acetylation, in Embryo, Mammalian, Fibroblasts, Cells, Cultured (PMID 31216030)
- SIRT6 protein promotes the reaction [Paraquat affects histone H3 acetylation], in Embryo, Mammalian, Fibroblasts, Cells, Cultured (PMID 31216030)
- Paraquat results in increased histone H3-K4 trimethylation, in Embryo, Mammalian, Fibroblasts, Cells, Cultured (PMID 31216030)
- SIRT6 protein promotes the reaction [Paraquat results in increased histone H3-K4 trimethylation], in Embryo, Mammalian, Fibroblasts, Cells, Cultured (PMID 31216030)
- Docosahexaenoic Acids inhibits the reaction [Paraquat results in increased hydrogen peroxide biosynthetic process], in Substantia Nigra, Cell Line (PMID 25545062)
- Paraquat results in increased hydrogen peroxide biosynthetic process, in Substantia Nigra, Cell Line (PMID 25545062)
- Paraquat results in increased hydrogen peroxide biosynthetic process, in Retina (PMID 19344371)
- Paraquat results in increased inflammatory response, in Lung (PMID 33737140)
- sodium boranocarbonate inhibits the reaction [Paraquat results in increased inflammatory response], in Lung (PMID 33737140)
- tricarbonylchloro(glycinato)ruthenium(II) inhibits the reaction [Paraquat results in increased inflammatory response], in Lung (PMID 33737140)
- acetovanillone inhibits the reaction [[Paraquat co-treated with Maneb] results in increased iron import into cell], in Mesencephalon (PMID 30797899)
- [Paraquat co-treated with Maneb] results in increased iron import into cell, in Mesencephalon (PMID 30797899)
- Paraquat affects lactate metabolic process, in Jejunum (PMID 34811946)
- [Paraquat affects lactate metabolic process] which results in decreased abundance of Lactic Acid, in Jejunum (PMID 34811946)
- ST2825 inhibits the reaction [[Paraquat affects lactate metabolic process] which results in decreased abundance of Lactic Acid], in Jejunum (PMID 34811946)
- Paraquat results in increased L-aspartate:2-oxoglutarate aminotransferase activity, in Plasma (PMID 28077425)
- Paraquat results in increased leukocyte chemotaxis involved in inflammatory response, in Lung (PMID 26345256)
- Paraquat results in increased leukocyte migration, in Lung (PMID 30571954)
- resolvin D1 analog inhibits the reaction [Paraquat results in increased leukocyte migration], in Lung (PMID 30571954)
- Dexamethasone inhibits the reaction [Paraquat results in increased leukocyte migration involved in inflammatory response], in Lung (PMID 34455893)
- epigallocatechin gallate inhibits the reaction [Paraquat results in increased leukocyte migration involved in inflammatory response], in Lung (PMID 27890776)
- MIR140 mRNA inhibits the reaction [Paraquat results in increased leukocyte migration involved in inflammatory response], in Lung (PMID 32462952)
- naringin inhibits the reaction [Paraquat affects leukocyte migration involved in inflammatory response], in Lung (PMID 23603004)
- Paraquat affects leukocyte migration involved in inflammatory response, in Lung (PMID 23603004)
- Paraquat results in increased leukocyte migration involved in inflammatory response, in Lung (PMID 27375216, 27890776, 28131803)
- pirfenidone inhibits the reaction [Paraquat results in increased leukocyte migration involved in inflammatory response], in Lung (PMID 29273418)
- thymoquinone inhibits the reaction [Paraquat results in increased leukocyte migration involved in inflammatory response], in Lung (PMID 27375216)
- crocin inhibits the reaction [Paraquat results in decreased Leydig cell differentiation], in Seminiferous Tubules (PMID 31911963)
- Paraquat results in decreased Leydig cell differentiation, in Seminiferous Tubules (PMID 31911963)
- acetovanillone inhibits the reaction [[Paraquat co-treated with Maneb] results in increased lipid catabolic process], in Mesencephalon (PMID 30797899)
- AKT2 protein affects the reaction [Paraquat results in increased lipid catabolic process], in Heart, Myocardium (PMID 28115273)
- crocin inhibits the reaction [[Paraquat results in increased lipid catabolic process] which results in increased abundance of Malondialdehyde], in Testis (PMID 31911963)
- [Cyclophosphamide co-treated with Dexamethasone] inhibits the reaction [Paraquat results in increased lipid catabolic process], in Urine, Plasma (PMID 36031164)
- [Cyclophosphamide co-treated with Dexamethasone] inhibits the reaction [Paraquat results in increased lipid catabolic process], in Lung (PMID 36031164)
- Cyclophosphamide inhibits the reaction [Paraquat results in increased lipid catabolic process], in Kidney (PMID 36031164)
- Dexamethasone inhibits the reaction [Paraquat results in increased lipid catabolic process], in Kidney (PMID 36031164)
- epigallocatechin gallate inhibits the reaction [Paraquat results in increased lipid catabolic process], in Lung (PMID 27890776)
- Glyburide inhibits the reaction [[[Maneb co-treated with Paraquat] affects lipid catabolic process] which results in increased abundance of 4-hydroxy-2-nonenal], in Mesencephalon (PMID 34052309)
- Glyburide inhibits the reaction [[[Paraquat co-treated with Maneb] affects lipid catabolic process] which results in increased abundance of 4-hydroxy-2-nonenal], in Brain Stem (PMID 32375810)
- [Maneb co-treated with Paraquat] affects lipid catabolic process, in Mesencephalon (PMID 34052309)
- [[Maneb co-treated with Paraquat] affects lipid catabolic process] which results in increased abundance of 4-hydroxy-2-nonenal, in Mesencephalon (PMID 34052309)
- Paraquat affects lipid catabolic process, in Lung (PMID 28090784, 30571954, 30744607)
- Paraquat affects lipid catabolic process, in Kidney (PMID 30562684)
- Paraquat affects lipid catabolic process, in Liver (PMID 28090784)
- Paraquat affects lipid catabolic process, in Brain (PMID 28090784)
- [Paraquat affects lipid catabolic process] which results in increased abundance of Malondialdehyde, in Lung (PMID 28090784, 30571954, 30744607)
- [Paraquat affects lipid catabolic process] which results in increased abundance of Malondialdehyde, in Kidney (PMID 30562684)
- [Paraquat affects lipid catabolic process] which results in increased abundance of Malondialdehyde, in Liver (PMID 28090784)
- [Paraquat affects lipid catabolic process] which results in increased abundance of Malondialdehyde, in Brain (PMID 28090784)
- [Paraquat co-treated with Maneb] affects lipid catabolic process, in Brain Stem (PMID 32375810)
- [Paraquat co-treated with Maneb] affects lipid catabolic process, in Mesencephalon (PMID 29568078)
- [[Paraquat co-treated with Maneb] affects lipid catabolic process] which results in increased abundance of 4-hydroxy-2-nonenal, in Brain Stem (PMID 32375810)
- [[Paraquat co-treated with Maneb] affects lipid catabolic process] which results in increased abundance of 4-hydroxy-2-nonenal, in Mesencephalon (PMID 29568078)
- [Paraquat co-treated with Maneb] results in increased lipid catabolic process, in Mesencephalon (PMID 30797899)
- Paraquat results in increased lipid catabolic process, in Eye (PMID 24586289)
- Paraquat results in increased lipid catabolic process, in Lung (PMID 26708779, 26758514, 27375216)
- Paraquat results in increased lipid catabolic process, in Pulmonary Alveoli, Epithelial Cells (PMID 26935021)
- Paraquat results in increased lipid catabolic process, in Heart, Myocardium (PMID 28115273)
- Paraquat results in increased lipid catabolic process, in Corpus Striatum (PMID 27919828)
- Paraquat results in increased lipid catabolic process, in Testis (PMID 31911963)
- Paraquat results in increased lipid catabolic process, in Urine, Plasma, Kidney (PMID 36031164)
- [Paraquat results in increased lipid catabolic process] which results in increased abundance of Malondialdehyde, in Testis (PMID 31911963)
- pirfenidone inhibits the reaction [Paraquat results in increased lipid catabolic process], in Lung (PMID 29273418)
- plant extract, Puerariae Radix inhibits the reaction [Paraquat results in increased lipid catabolic process], in Lung (PMID 26758514)
- Plant Extracts inhibits the reaction [Paraquat results in increased lipid catabolic process], in Corpus Striatum (PMID 27919828)
- resolvin D1 analog inhibits the reaction [[Paraquat affects lipid catabolic process] which results in increased abundance of Malondialdehyde], in Lung (PMID 30571954)
- resolvin D1 analog inhibits the reaction [[Paraquat affects lipid catabolic process] which results in increased abundance of Malondialdehyde], in Kidney (PMID 30562684)
- [Resveratrol co-treated with Tetracyclines] inhibits the reaction [[Paraquat affects lipid catabolic process] which results in increased abundance of Malondialdehyde], in Brain (PMID 28090784)
- [Resveratrol co-treated with Tetracyclines] inhibits the reaction [[Paraquat affects lipid catabolic process] which results in increased abundance of Malondialdehyde], in Liver (PMID 28090784)
- [Resveratrol co-treated with Tetracyclines] inhibits the reaction [[Paraquat affects lipid catabolic process] which results in increased abundance of Malondialdehyde], in Lung (PMID 28090784)
- Resveratrol inhibits the reaction [[Paraquat affects lipid catabolic process] which results in increased abundance of Malondialdehyde], in Brain (PMID 28090784)
- Resveratrol inhibits the reaction [[Paraquat affects lipid catabolic process] which results in increased abundance of Malondialdehyde], in Liver (PMID 28090784)
- Resveratrol inhibits the reaction [[Paraquat affects lipid catabolic process] which results in increased abundance of Malondialdehyde], in Lung (PMID 28090784)
- Resveratrol inhibits the reaction [Paraquat results in increased lipid catabolic process], in Lung (PMID 26708779)
- SIRT1 protein inhibits the reaction [Paraquat results in increased lipid catabolic process], in Pulmonary Alveoli, Epithelial Cells (PMID 26935021)
- T0901317 inhibits the reaction [Paraquat results in increased lipid catabolic process], in Lung (PMID 28480221)
- Taurine inhibits the reaction [[[Paraquat co-treated with Maneb] affects lipid catabolic process] which results in increased abundance of 4-hydroxy-2-nonenal], in Mesencephalon (PMID 29568078)
- Tetracyclines inhibits the reaction [[Paraquat affects lipid catabolic process] which results in increased abundance of Malondialdehyde], in Brain (PMID 28090784)
- Tetracyclines inhibits the reaction [[Paraquat affects lipid catabolic process] which results in increased abundance of Malondialdehyde], in Liver (PMID 28090784)
- Tetracyclines inhibits the reaction [[Paraquat affects lipid catabolic process] which results in increased abundance of Malondialdehyde], in Lung (PMID 28090784)
- tetramethylpyrazine inhibits the reaction [[Paraquat affects lipid catabolic process] which results in increased abundance of Malondialdehyde], in Lung (PMID 30744607)
- thymoquinone inhibits the reaction [Paraquat results in increased lipid catabolic process], in Lung (PMID 27375216)
- Curcumin inhibits the reaction [Paraquat results in increased lipid oxidation], in Lung (PMID 25461551)
- Curcumin inhibits the reaction [[Paraquat results in increased lipid oxidation] which results in increased abundance of Malondialdehyde], in Lung (PMID 25461551)
- Dexamethasone inhibits the reaction [[Paraquat results in increased lipid oxidation] which results in increased abundance of Malondialdehyde], in Lung (PMID 34455893)
- Paraquat results in increased lipid oxidation, in Lung (PMID 25461551, 25579023, 34455893)
- Paraquat results in increased lipid oxidation, in Brain (PMID 27111068)
- Paraquat results in increased lipid oxidation, in Macrophages, Cell Line (PMID 29054699)
- Paraquat results in increased lipid oxidation, in Sciatic Nerve (PMID 27788593)
- Paraquat results in increased lipid oxidation, in Substantia Nigra (PMID 28215578)
- Paraquat results in increased lipid oxidation, in Kidney (PMID 33838153)
- Paraquat results in increased lipid oxidation, in Kidney Tubules, Epithelial Cells, Cell Line (PMID 33838153)
- [Paraquat results in increased lipid oxidation] which results in increased abundance of 4-hydroxy-2-nonenal, in Brain (PMID 27111068)
- [Paraquat results in increased lipid oxidation] which results in increased abundance of 4-hydroxy-2-nonenal, in Substantia Nigra (PMID 28215578)
- [Paraquat results in increased lipid oxidation] which results in increased abundance of Malondialdehyde, in Lung (PMID 25461551, 25579023, 34455893)
- [Paraquat results in increased lipid oxidation] which results in increased abundance of Malondialdehyde, in Macrophages, Cell Line (PMID 29054699)
- [Paraquat results in increased lipid oxidation] which results in increased abundance of Malondialdehyde, in Sciatic Nerve (PMID 27788593)
- [Paraquat results in increased lipid oxidation] which results in increased abundance of Malondialdehyde, in Kidney (PMID 33838153)
- [Paraquat results in increased lipid oxidation] which results in increased abundance of Malondialdehyde, in Kidney Tubules, Epithelial Cells, Cell Line (PMID 33838153)
- rhyncophylline inhibits the reaction [Paraquat results in increased lipid oxidation], in Kidney (PMID 33838153)
- rhyncophylline inhibits the reaction [Paraquat results in increased lipid oxidation], in Kidney Tubules, Epithelial Cells, Cell Line (PMID 33838153)
- rhyncophylline inhibits the reaction [[Paraquat results in increased lipid oxidation] which results in increased abundance of Malondialdehyde], in Kidney (PMID 33838153)
